Organism: Nitrobacter winogradskyi (strain ATCC 25391 / DSM 10237 / CIP 104748 / NCIMB 11846 / Nb-255)

Sub-pathway: D-ribose 5-phosphate from D-ribulose 5-phosphate (non-oxidative stage)
Step 1 of 1: Ribose-5-phosphate isomerase A, gene rpiA (Nwi_1221), UniProt Q3STA8, EC 5.3.1.6
  aldehydo-D-ribose 5-phosphate = D-ribulose 5-phosphate [RHEA:14657]
  Function: Catalyzes the reversible conversion of ribose-5-phosphate to ribulose 5-phosphate.
  Evidence for the pathway: by sequence model

Pathway: pentose phosphate pathway (carbohydrate degradation) in Nitrobacter winogradskyi (strain ATCC 25391 / DSM 10237 / CIP 104748 / NCIMB 11846 / Nb-255).
